Regulon: TyrR regulon
Species: Escherichia coli str. K-12 substr. MG1655
Database: RegPrecise 3
Biological process: Aromatic amino acid metabolism
Effector: Tyrosine; Phenylalanine
Regulator family: TyrR
Regulator locus tag: b1323
Regulog: TyrR - Enterobacteriales
Regulator type: Transcription factor
Regulation mode: activator (repressor)
Size: 11 genes in 8 operons
Method: comparative genomics reconstruction; positions are relative to the first gene's start codon

Regulated operons:
- tyrR. Site: GTGTCAATGATTGTTGACAG at -89 (score 3.7). Genes: tyrR (b1323): Transcriptional regulator of aromatic amino acid biosynthesis.
- mtr. Site: CTGTAAAATAATATATACAG at -129 (score 5.3). Genes: mtr (b3161): Tryptophan-specific transport protein.
- folA. Site: ACGTAAATCACACTTTACAG at -182 (score 4.5). Genes: folA (b0048): Dihydrofolate reductase (EC 1.5.1.3).
- ompF. Site: CCGTAAATTTTTATTGACAG at -75 (score 5). Genes: ompF (b0929): outer membrane porin F.
- tyrP. Site: TTGTACATTTATATTTACAC at -110 (score 5.6). Genes: tyrP (b1907): Tyrosine-specific transport protein.
- aroF-tyrA. Sites: GTGTAAATTTATCTATACAG at -165 (score 5.4); GTGTAAATAAAAATGTACGA at -113 (score 5.4); ATGGATTGAAAACTTTACTT at -90 (score 4). Genes: aroF (b2601): 2-keto-3-deoxy-D-arabino-heptulosonate-7-phosphate synthase (EC 2.5.1.54); tyrA (b2600): Chorismate mutase I (EC 5.4.99.5) / Cyclohexadienyl dehydrogenase (EC 1.3.1.12)(EC 1.3.1.43).
- aroP. Site: ATGTAAACAAATTAATACAA at -89 (score 5). Genes: aroP (b0112): Aromatic amino acid transport protein AroP.
- aroL-yaiA-aroM. Sites: ATGTAATTTATTATTTACAC at -182 (score 5.6); GTGGAATTTTTTCTTTACAA at -106 (score 5). Genes: aroL (b0388): Shikimate kinase III (EC 2.7.1.71); yaiA (b0389): hypothetical protein; aroM (b0390): AroM family protein.
